Organism: Homo sapiens

Ligands in cell-cell communication lists:
1. CD274 (Programmed cell death 1 ligand 1): listed by Cellinker (via LIANA)
2. CEACAM4 (Cell adhesion molecule CEACAM4): listed by Cellinker (via LIANA)
3. FCAR (Immunoglobulin alpha Fc receptor): listed by Cellinker (via LIANA)
4. ICAM5 (Intercellular adhesion molecule 5): listed by Cellinker (via LIANA)
5. PDCD1 (Programmed cell death protein 1): listed by ConnectomeDB2025; most lists have ligand and receptor the other way round; PMID 12893276
6. RGMB (Repulsive guidance molecule B): listed by ConnectomeDB2025; most lists have ligand and receptor the other way round; inferred from the human pair; PMID 24752301
7. TNFRSF11A (Tumor necrosis factor receptor superfamily member 11A): listed by Cellinker (via LIANA)

Receptor: PDCD1LG2
Protein name: Programmed cell death 1 ligand 2